Ide: innate immunity interactions
Curated in InnateDB. Organism: Mus musculus.

Ide interacts with Irf8 (physical association; Ide dna). chromatin immunoprecipitation array, macrophage, ascites, PMID 21731497